Enzyme: flavin prenyltransferase
EC 2.5.1.129
Class: Transferases > Transferring alkyl or aryl groups, other than methyl groups > Transferring alkyl or aryl groups, other than methyl groups (only sub-subclass identified to date)
Systematic name: prenyl-phosphate:FMNH2 prenyltransferase
Also called: ubiX (gene name); PAD1 (gene name); dimethylallyl-phosphate:FMNH2 prenyltransferase

[Reaction]
* prenyl phosphate + FMNH2 = prenylated FMNH2 + phosphate

[Reactions in KEGG]
* Dimethylallyl phosphate + Reduced FMN <=> Prenylated FMNH2 + Orthophosphate (R11225)

[Substrates]
* prenyl phosphate; FMNH2

[Products]
* prenylated FMNH2; phosphate

[Pathways]
* Riboflavin metabolism (map00740)
* Metabolic pathways (map01100)

[Comment]
* The enzyme produces the modified flavin cofactor prenylated FMNH2, which is required by EC 4.1.1.98, 4-hydroxy-3-polyprenylbenzoate decarboxylase, and EC 4.1.1.102, phenacrylate decarboxylase. The enzyme acts as a flavin prenyltransferase, linking a prenyl moiety to the flavin N-5 and C-6 atoms and thus adding a fourth non-aromatic ring to the flavin isoalloxazine group.

[Orthologs]
* flavin prenyltransferase (ubiX, bsdB, K03186): budding yeast PAD1; E. coli ubiX

[History]
* EC 2.5.1.129 created 2015

[References]
* White MD et al. UbiX is a flavin prenyltransferase required for bacterial ubiquinone biosynthesis. Nature 522:502-6 (2015) PMID:26083743
